tmtops2b (ZFIN:ZDB-GENE-110411-43)
GO-CAM causal activity model. Organism: Danio rerio.

Annotated activities:
- tmtops2b has photoreceptor activity [direct assay: PMID 23776409]